# DDX56
Organism: Homo sapiens
Identifier: Q9NY93
Protein name: Probable ATP-dependent RNA helicase DDX56

Regulation collected from pathway and interaction resources:
ATM (Serine-protein kinase ATM) acts on DDX56 [SPIKE; PMID 17525332]
E2F4 (Transcription factor E2F4) regulates transcription of DDX56 [HTRIdb; PMID 17531812]
Binding partners, no direction known: MYBBP1A [HINT, SPIKE; PMID 17353931, 33961781]; RPL18A [HINT, IntAct, SPIKE; PMID 17353931, 33961781]; RPL23A [HINT, SPIKE; PMID 17353931, 33961781]; USP33 [HPRD, SPIKE; PMID 16169070]; ZNF408 [HPRD, SPIKE; PMID 15231747, 17145710]

Intercellular roles and location: intracellular